AMP biosynthesis via salvage pathway in Nitrosomonas europaea (strain ATCC 19718 / CIP 103999 / KCTC 2705 / NBRC 14298)

Class: Purine metabolism

Sub-pathway: AMP from adenine
Step 1 of 1: Adenine phosphoribosyltransferase, gene apt (NE0181), UniProt Q82XS2, EC 2.4.2.7
  AMP + diphosphate = 5-phospho-alpha-D-ribose 1-diphosphate + adenine [RHEA:16609]
  Location: Cytoplasm
  Evidence for the pathway: by sequence model
